(3R)-3-hydroxy-8'-apo-beta-carotenal + O2 = crocetin dialdehyde + 3beta-hydroxy-beta-cyclocitral
Rhea reaction RHEA:43596

Left side:
- (3R)-3-hydroxy-8'-apo-beta-carotenal [(3R)-3-hydroxy-8'-apo-β-carotenal]: CHEBI:53159; formula C30H40O2, charge 0; SMILES CC1=C(/C=C/C(C)=C/C=C/C(C)=C/C=C/C=C(C)/C=C/C=C(\C)C=O)C(C)(C)C[C@H](O)C1
- O2 [dioxygen]: CHEBI:15379; formula O2, charge 0; SMILES O=O
Right side:
- crocetin dialdehyde: CHEBI:53166; formula C20H24O2, charge 0; SMILES C/C(C=O)=C\C=C\C(C)=C\C=C\C=C(C)\C=C\C=C(/C)C=O
- 3beta-hydroxy-beta-cyclocitral [hydroxy-β-cyclocitral]: CHEBI:53167; formula C10H16O2, charge 0; SMILES CC1=C(C=O)C(C)(C)C[C@H](O)C1
Reaction SMILES (left to right): [H]C(=O)/C(C)=C/C=C/C(C)=C/C=C/C=C(C)/C=C/C=C(C)/C=C/C1=C(C)C[C@@H](O)CC1(C)C.O=O>>[H]C(=O)/C(C)=C/C=C/C(C)=C/C=C/C=C(C)/C=C/C=C(\C)C([H])=O.CC1=C(C=O)C(C)(C)C[C@H](O)C1
Status: approved, chemically balanced.
Cross-references: MetaCyc RXN-15980; KEGG R10844
Comment: RHEA:43596 part of RHEA:26397

Literature: PMID:12509521, PMID:25097262
